Pathway figure: Pathway of trisporic acid synthesis in zygomycetes
Paper: The Evolution of Sex: a Perspective from the Fungal Kingdom. Soo Chan Lee, et al. Microbiol Mol Biol Rev. 2010 Jun;74(2):298-340. PMC2884414, F10

Caption: Pathway of trisporic acid synthesis in zygomycetes. In the (+) strains, 4-dihydromethyl is produced from β-carotene, secreted, and taken up by the (−) strains, where it is finally converted to trisporic acid. Trisporin and trisporol are produced in the (−) strains, exported, and then imported by the (+) strains and converted to trisporic acid.
